Choline (part 3 of 28)
Mus musculus, Comparative Toxicogenomics Database, MeSH D002794

- [Methionine deficiency co-treated with Choline deficiency co-treated with Folic Acid deficiency] results in decreased expression of ASAH2 mRNA (PMID 20938992)
- [Methionine deficiency co-treated with Choline deficiency co-treated with Folic Acid deficiency] results in increased expression of ASB11 mRNA (PMID 20938992)
- [Methionine deficiency co-treated with Choline deficiency co-treated with Folic Acid deficiency] results in decreased expression of ASB13 mRNA (PMID 20938992)
- [Methionine deficiency co-treated with Choline deficiency co-treated with Folic Acid deficiency] results in increased methylation of ASB18 gene (PMID 20938992)
- [Methionine deficiency co-treated with Choline deficiency co-treated with Folic Acid deficiency] results in increased expression of ASB4 mRNA (PMID 20938992)
- [Methionine deficiency co-treated with Choline deficiency co-treated with Folic Acid deficiency] results in decreased methylation of and results in increased expression of ASF1B (PMID 20938992)
- [Methionine deficiency co-treated with Choline deficiency co-treated with Folic Acid deficiency] results in decreased methylation of ASF1B gene (PMID 20938992)
- [Methionine deficiency co-treated with Choline deficiency co-treated with Folic Acid deficiency] results in increased expression of ASF1B mRNA (PMID 20938992)
- [Methionine deficiency co-treated with Choline deficiency co-treated with Folic Acid deficiency] results in decreased methylation of ASH2L gene (PMID 20938992)
- [Methionine deficiency co-treated with Choline deficiency co-treated with Folic Acid deficiency] results in increased methylation of ASIC2 gene (PMID 20938992)
- [Methionine deficiency co-treated with Choline deficiency co-treated with Folic Acid deficiency] results in decreased methylation of ASNS gene (PMID 20938992)
- [Methionine deficiency co-treated with Choline deficiency co-treated with Folic Acid deficiency] results in decreased methylation of ASPH gene (PMID 20938992)
- [Methionine deficiency co-treated with Choline deficiency co-treated with Folic Acid deficiency] results in increased methylation of ASPSCR1 gene (PMID 20938992)
- [Methionine deficiency co-treated with Choline deficiency co-treated with Folic Acid deficiency] results in increased expression of ASRGL1 mRNA (PMID 20938992)
- [Methionine deficiency co-treated with Choline deficiency co-treated with Folic Acid deficiency] results in decreased expression of ASS1 mRNA (PMID 20938992)
- [Methionine deficiency co-treated with Choline deficiency co-treated with Folic Acid deficiency] results in decreased methylation of ASXL1 gene (PMID 20938992)
- [Methionine deficiency co-treated with Choline deficiency co-treated with Folic Acid deficiency] results in increased methylation of ASXL2 gene (PMID 20938992)
- [Methionine deficiency co-treated with Choline deficiency co-treated with Folic Acid deficiency] results in increased methylation of ATE1 gene (PMID 20938992)
- [Methionine deficiency co-treated with Choline deficiency co-treated with Folic Acid deficiency] results in decreased methylation of ATF2 gene (PMID 20938992)
- [Methionine deficiency co-treated with Choline deficiency co-treated with Folic Acid deficiency] results in increased expression of ATF3 mRNA (PMID 20938992)
- [Methionine deficiency co-treated with Choline deficiency co-treated with Folic Acid deficiency] results in increased expression of ATF5 mRNA (PMID 20938992)
- [Methionine deficiency co-treated with Choline deficiency co-treated with Folic Acid deficiency] results in decreased methylation of ATF6B gene (PMID 20938992)
- [Methionine deficiency co-treated with Choline deficiency co-treated with Folic Acid deficiency] results in increased methylation of ATF7IP gene (PMID 20938992)
- [Methionine deficiency co-treated with Choline deficiency co-treated with Folic Acid deficiency] results in decreased expression of ATG3 mRNA (PMID 20938992)
- [Methionine deficiency co-treated with Choline deficiency co-treated with Folic Acid deficiency] results in increased methylation of ATN1 gene (PMID 20938992)
- [Methionine deficiency co-treated with Choline deficiency co-treated with Folic Acid deficiency] results in increased methylation of ATP10A gene (PMID 20938992)
- [Methionine deficiency co-treated with Choline deficiency co-treated with Folic Acid deficiency] results in increased expression of ATP10D mRNA (PMID 20938992)
- [Methionine deficiency co-treated with Choline deficiency co-treated with Folic Acid deficiency] results in decreased expression of ATP11B mRNA (PMID 20938992)
- [Methionine deficiency co-treated with Choline deficiency co-treated with Folic Acid deficiency] results in increased methylation of and results in decreased expression of ATP11B (PMID 20938992)
- [Methionine deficiency co-treated with Choline deficiency co-treated with Folic Acid deficiency] results in increased methylation of ATP11B gene (PMID 20938992)
- [Methionine deficiency co-treated with Choline deficiency co-treated with Folic Acid deficiency] results in increased expression of ATP1A2 mRNA (PMID 20938992)
- [Methionine deficiency co-treated with Choline deficiency co-treated with Folic Acid deficiency] results in increased expression of ATP1A3 mRNA (PMID 20938992)
- [Methionine deficiency co-treated with Choline deficiency co-treated with Folic Acid deficiency] results in increased methylation of ATP1A3 gene (PMID 20938992)
- [Methionine deficiency co-treated with Choline deficiency co-treated with Folic Acid deficiency] results in increased methylation of ATP1B1 gene (PMID 20938992)
- [Methionine deficiency co-treated with Choline deficiency co-treated with Folic Acid deficiency] results in increased methylation of ATP2A2 gene (PMID 20938992)
- [Methionine deficiency co-treated with Choline deficiency co-treated with Folic Acid deficiency] results in increased expression of ATP2B2 mRNA (PMID 20938992)
- [Methionine deficiency co-treated with Choline deficiency co-treated with Folic Acid deficiency] results in decreased methylation of ATP5F1B gene (PMID 20938992)
- [Methionine deficiency co-treated with Choline deficiency co-treated with Folic Acid deficiency] results in increased methylation of ATP5F1D gene (PMID 20938992)
- [Methionine deficiency co-treated with Choline deficiency co-treated with Folic Acid deficiency] results in increased expression of ATP5IF1 mRNA (PMID 20938992)
- [Methionine deficiency co-treated with Choline deficiency co-treated with Folic Acid deficiency] results in increased expression of ATP6V0A1 mRNA (PMID 20938992)
- [Methionine deficiency co-treated with Choline deficiency co-treated with Folic Acid deficiency] results in decreased methylation of ATP6V0C gene (PMID 20938992)
- [Methionine deficiency co-treated with Choline deficiency co-treated with Folic Acid deficiency] results in increased expression of ATP6V0D2 mRNA (PMID 20938992)
- [Methionine deficiency co-treated with Choline deficiency co-treated with Folic Acid deficiency] results in increased expression of ATP6V0E2 mRNA (PMID 20938992)
- [Methionine deficiency co-treated with Choline deficiency co-treated with Folic Acid deficiency] results in increased methylation of ATP6V1C2 gene (PMID 20938992)
- [Methionine deficiency co-treated with Choline deficiency co-treated with Folic Acid deficiency] results in decreased methylation of ATP8B1 gene (PMID 20938992)
- [Methionine deficiency co-treated with Choline deficiency co-treated with Folic Acid deficiency] results in decreased expression of ATRNL1 mRNA (PMID 20938992)
- [Methionine deficiency co-treated with Choline deficiency co-treated with Folic Acid deficiency] results in decreased methylation of ATXN7L2 gene (PMID 20938992)
- [Methionine deficiency co-treated with Choline deficiency co-treated with Folic Acid deficiency] results in decreased methylation of and results in increased expression of AURKB (PMID 20938992)
- [Methionine deficiency co-treated with Choline deficiency co-treated with Folic Acid deficiency] results in decreased methylation of AURKB gene (PMID 20938992)
- [Methionine deficiency co-treated with Choline deficiency co-treated with Folic Acid deficiency] results in increased expression of AURKB mRNA (PMID 20938992)
- [Methionine deficiency co-treated with Choline deficiency co-treated with Folic Acid deficiency] results in increased expression of AUTS2 mRNA (PMID 20938992)
- [Methionine deficiency co-treated with Choline deficiency co-treated with Folic Acid deficiency] results in increased expression of AVPI1 mRNA (PMID 20938992)
- [Folic Acid co-treated with Vitamin B 12 co-treated with Betaine co-treated with Choline] results in increased methylation of AXIN1 gene (PMID 16868943)
- [Methionine deficiency co-treated with Choline deficiency co-treated with Folic Acid deficiency] results in increased methylation of AXIN2 gene (PMID 20938992)
- [Methionine deficiency co-treated with Choline deficiency co-treated with Folic Acid deficiency] results in decreased expression of AXUD1 mRNA (PMID 20938992)
- [Methionine deficiency co-treated with Choline deficiency co-treated with Folic Acid deficiency] results in decreased methylation of AZIN1 gene (PMID 20938992)
- [Methionine deficiency co-treated with Choline deficiency co-treated with Folic Acid deficiency] results in decreased expression of AZIN2 mRNA (PMID 20938992)
- [Methionine deficiency co-treated with Choline deficiency co-treated with Folic Acid deficiency] results in increased expression of B3GALNT1 mRNA (PMID 20938992)
- [Methionine deficiency co-treated with Choline deficiency co-treated with Folic Acid deficiency] results in increased expression of B3GALT4 mRNA (PMID 20938992)
- [Methionine deficiency co-treated with Choline deficiency co-treated with Folic Acid deficiency] results in increased expression of B3GALT6 mRNA (PMID 20938992)
- [Methionine deficiency co-treated with Choline deficiency co-treated with Folic Acid deficiency] results in decreased methylation of B3GNT2 gene (PMID 20938992)
- [Methionine deficiency co-treated with Choline deficiency co-treated with Folic Acid deficiency] results in increased expression of B3GNT8 mRNA (PMID 20938992)
- [Methionine deficiency co-treated with Choline deficiency co-treated with Folic Acid deficiency] results in decreased methylation of B4GALNT1 gene (PMID 20938992)
- [Methionine deficiency co-treated with Choline deficiency co-treated with Folic Acid deficiency] results in increased methylation of B4GALNT2 gene (PMID 20938992)
- [Methionine deficiency co-treated with Choline deficiency co-treated with Folic Acid deficiency] results in increased methylation of B4GALNT4 gene (PMID 20938992)
- [Methionine deficiency co-treated with Choline deficiency co-treated with Folic Acid deficiency] results in increased expression of B4GALT2 mRNA (PMID 20938992)
- [Methionine deficiency co-treated with Choline deficiency co-treated with Folic Acid deficiency] results in increased expression of B4GALT6 mRNA (PMID 20938992)
- [Methionine deficiency co-treated with Choline deficiency co-treated with Folic Acid deficiency] results in increased expression of B9D1 mRNA (PMID 20938992)
- [Methionine deficiency co-treated with Choline deficiency co-treated with Folic Acid deficiency] results in increased methylation of BACE1 gene (PMID 20938992)
- [Methionine deficiency co-treated with Choline deficiency co-treated with Folic Acid deficiency] results in decreased methylation of BACH2 gene (PMID 20938992)
- [Methionine deficiency co-treated with Choline deficiency co-treated with Folic Acid deficiency] results in increased methylation of and results in decreased expression of BAG6 (PMID 20938992)
- [Methionine deficiency co-treated with Choline deficiency co-treated with Folic Acid deficiency] results in increased methylation of BAG6 gene (PMID 20938992)
- [Methionine deficiency co-treated with Choline deficiency co-treated with Folic Acid deficiency] results in decreased expression of BAHCC1 mRNA (PMID 20938992)
- [Methionine deficiency co-treated with Choline deficiency co-treated with Folic Acid deficiency] results in decreased methylation of BAHCC1 gene (PMID 20938992)
- [Methionine deficiency co-treated with Choline deficiency co-treated with Folic Acid deficiency] results in increased methylation of BAHD1 gene (PMID 20938992)
- [Methionine deficiency co-treated with Choline deficiency co-treated with Folic Acid deficiency] results in decreased methylation of and results in increased expression of BAIAP2 (PMID 20938992)
- [Methionine deficiency co-treated with Choline deficiency co-treated with Folic Acid deficiency] results in decreased methylation of BAIAP2 gene (PMID 20938992)
- [Methionine deficiency co-treated with Choline deficiency co-treated with Folic Acid deficiency] results in increased expression of BAIAP2 mRNA (PMID 20938992)
- [Methionine deficiency co-treated with Choline deficiency co-treated with Folic Acid deficiency] results in decreased methylation of and results in increased expression of BAMBI (PMID 20938992)
- [Methionine deficiency co-treated with Choline deficiency co-treated with Folic Acid deficiency] results in decreased methylation of BAMBI gene (PMID 20938992)
- [Methionine deficiency co-treated with Choline deficiency co-treated with Folic Acid deficiency] results in increased expression of BAMBI mRNA (PMID 20938992)
- [Methionine deficiency co-treated with Choline deficiency co-treated with Folic Acid deficiency] results in increased methylation of BAP1 gene (PMID 20938992)
- [Methionine deficiency co-treated with Choline deficiency co-treated with Folic Acid deficiency] results in increased methylation of BARHL2 gene (PMID 20938992)
- [Methionine deficiency co-treated with Choline deficiency co-treated with Folic Acid deficiency] results in increased methylation of BARX1 gene (PMID 20938992)
- [Methionine deficiency co-treated with Choline deficiency co-treated with Folic Acid deficiency] results in decreased methylation of BARX2 gene (PMID 20938992)
- [Methionine deficiency co-treated with Choline deficiency co-treated with Folic Acid deficiency] results in increased expression of BATF mRNA (PMID 20938992)
- [Methionine deficiency co-treated with Choline deficiency co-treated with Dietary Fats co-treated with cyanoginosin LR] results in increased expression of BAX protein (PMID 34416350)
- [Methionine deficiency co-treated with Choline deficiency co-treated with Folic Acid deficiency] results in decreased methylation of BAZ1B gene (PMID 20938992)
- [Methionine deficiency co-treated with Choline deficiency co-treated with Folic Acid deficiency] results in increased methylation of BAZ2A gene (PMID 20938992)
- [Methionine deficiency co-treated with Choline deficiency co-treated with Folic Acid deficiency] results in decreased methylation of BBC3 gene (PMID 20938992)
- [Methionine deficiency co-treated with Choline deficiency co-treated with Folic Acid deficiency] results in decreased methylation of BBS4 gene (PMID 20938992)
- [Methionine deficiency co-treated with Choline deficiency co-treated with Folic Acid deficiency] results in increased expression of BCAM mRNA (PMID 20938992)
- [Methionine deficiency co-treated with Choline deficiency co-treated with Folic Acid deficiency] results in decreased methylation of BCAN gene (PMID 20938992)
- [Methionine deficiency co-treated with Choline deficiency co-treated with Folic Acid deficiency] results in decreased methylation of BCAR1 gene (PMID 20938992)
- [Methionine deficiency co-treated with Choline deficiency co-treated with Folic Acid deficiency] results in decreased methylation of BCAR3 gene (PMID 20938992)
- [Methionine deficiency co-treated with Choline deficiency co-treated with Folic Acid deficiency] results in increased methylation of BCDIN3D gene (PMID 20938992)
- [Methionine deficiency co-treated with Choline deficiency co-treated with Folic Acid deficiency] results in decreased methylation of BCL11A gene (PMID 20938992)
- [Methionine deficiency co-treated with Choline deficiency co-treated with Dietary Fats co-treated with cyanoginosin LR] results in decreased expression of BCL2 protein (PMID 34416350)
- [Methionine deficiency co-treated with Choline deficiency co-treated with Folic Acid deficiency] results in decreased methylation of and results in increased expression of BCL2 (PMID 20938992)
- [Methionine deficiency co-treated with Choline deficiency co-treated with Folic Acid deficiency] results in decreased methylation of BCL2 gene (PMID 20938992)
- [Methionine deficiency co-treated with Choline deficiency co-treated with Folic Acid deficiency] results in increased expression of BCL2 mRNA (PMID 20938992)
- NLRP3 protein affects the reaction [[Methionine deficiency co-treated with Choline deficiency co-treated with Dietary Fats co-treated with cyanoginosin LR] results in decreased expression of BCL2 protein] (PMID 34416350)
- [Methionine deficiency co-treated with Choline deficiency co-treated with Folic Acid deficiency] results in increased expression of BCL2A1B mRNA (PMID 20938992)
- [Methionine deficiency co-treated with Choline deficiency co-treated with Folic Acid deficiency] results in increased expression of BCL2A1C mRNA (PMID 20938992)
- [Methionine deficiency co-treated with Choline deficiency co-treated with Folic Acid deficiency] results in increased expression of BCL2L14 mRNA (PMID 20938992)
- [Methionine deficiency co-treated with Choline deficiency co-treated with Folic Acid deficiency] results in increased expression of BCL2L2 mRNA (PMID 20938992)
- [Methionine deficiency co-treated with Choline deficiency co-treated with Folic Acid deficiency] results in increased methylation of BCLAF1 gene (PMID 20938992)
- [Methionine deficiency co-treated with Choline deficiency co-treated with Folic Acid deficiency] results in decreased methylation of BCOR gene (PMID 20938992)
- [Methionine deficiency co-treated with Choline deficiency co-treated with Folic Acid deficiency] results in decreased expression of BCORL1 mRNA (PMID 20938992)
- [Methionine deficiency co-treated with Choline deficiency co-treated with Folic Acid deficiency] results in decreased methylation of BDNF gene (PMID 20938992)
- [Methionine deficiency co-treated with Choline deficiency co-treated with Folic Acid deficiency] results in increased methylation of BECN1 gene (PMID 20938992)
- [Methionine deficiency co-treated with Choline deficiency co-treated with Folic Acid deficiency] results in increased expression of BEST1 mRNA (PMID 20938992)
- [Methionine deficiency co-treated with Choline deficiency co-treated with Folic Acid deficiency] results in increased expression of BEX1 mRNA (PMID 20938992)
- [Methionine deficiency co-treated with Choline deficiency co-treated with Folic Acid deficiency] results in increased expression of BEX2 mRNA (PMID 20938992)
- [Methionine deficiency co-treated with Choline deficiency co-treated with Folic Acid deficiency] results in increased expression of BEX3 mRNA (PMID 20938992)
- [Methionine deficiency co-treated with Choline deficiency co-treated with Folic Acid deficiency] results in increased expression of BEX4 mRNA (PMID 20938992)
- [Methionine deficiency co-treated with Choline deficiency co-treated with Folic Acid deficiency] results in increased expression of BGLAP3 mRNA (PMID 20938992)
- [Methionine deficiency co-treated with Choline deficiency co-treated with Folic Acid deficiency] results in increased expression of BHLHA15 mRNA (PMID 20938992)
- [Methionine deficiency co-treated with Choline deficiency co-treated with Folic Acid deficiency] results in increased expression of BHLHB9 mRNA (PMID 20938992)
- [Methionine deficiency co-treated with Choline deficiency co-treated with Folic Acid deficiency] results in decreased methylation of BHLHE41 gene (PMID 20938992)
- [Choline deficiency co-treated with Folic Acid deficiency] affects the expression of BHMT mRNA (PMID 23439872)
- [Choline deficiency co-treated with Folic Acid deficiency co-treated with Methionine deficiency] results in decreased expression of BHMT mRNA (PMID 29127188)
- [Methionine deficiency co-treated with Choline deficiency co-treated with Folic Acid deficiency] results in increased expression of BICC1 mRNA (PMID 20938992)
- [Methionine deficiency co-treated with Choline deficiency co-treated with Folic Acid deficiency] results in decreased methylation of BIN1 gene (PMID 20938992)
- [Methionine deficiency co-treated with Choline deficiency co-treated with Folic Acid deficiency] results in increased expression of BLNK mRNA (PMID 20938992)
- [Methionine deficiency co-treated with Choline deficiency co-treated with Folic Acid deficiency] results in decreased methylation of BLOC1S5 gene (PMID 20938992)
- [Methionine deficiency co-treated with Choline deficiency co-treated with Folic Acid deficiency] results in decreased methylation of BLTP3A gene (PMID 20938992)
- [Choline deficiency co-treated with Folic Acid deficiency co-treated with Methionine deficiency] results in increased expression of BMAL1 mRNA (PMID 29127188)
- [Methionine deficiency co-treated with Choline deficiency co-treated with Folic Acid deficiency] results in increased methylation of BMP4 gene (PMID 20938992)
- [Methionine deficiency co-treated with Choline deficiency co-treated with Folic Acid deficiency] results in decreased methylation of and results in increased expression of BMP8B (PMID 20938992)
- [Methionine deficiency co-treated with Choline deficiency co-treated with Folic Acid deficiency] results in decreased methylation of BMP8B gene (PMID 20938992)
- [Methionine deficiency co-treated with Choline deficiency co-treated with Folic Acid deficiency] results in increased expression of BMP8B mRNA (PMID 20938992)
- [Methionine deficiency co-treated with Choline deficiency co-treated with Folic Acid deficiency] results in increased expression of BMPER mRNA (PMID 20938992)
- [Methionine deficiency co-treated with Choline deficiency co-treated with Folic Acid deficiency] results in decreased methylation of BMPR2 gene (PMID 20938992)
- [Methionine deficiency co-treated with Choline deficiency co-treated with Folic Acid deficiency] results in decreased methylation of BMS1 gene (PMID 20938992)
- [Methionine deficiency co-treated with Choline deficiency co-treated with Folic Acid deficiency] results in decreased methylation of BNC1 gene (PMID 20938992)
- [Methionine deficiency co-treated with Choline deficiency co-treated with Folic Acid deficiency] results in increased methylation of BNIP1 gene (PMID 20938992)
- [Methionine deficiency co-treated with Choline deficiency co-treated with Folic Acid deficiency] results in increased expression of BOC mRNA (PMID 20938992)
- [Methionine deficiency co-treated with Choline deficiency co-treated with Folic Acid deficiency] results in increased methylation of BPHL gene (PMID 20938992)
- [Methionine deficiency co-treated with Choline deficiency co-treated with Folic Acid deficiency] results in increased expression of BPNT2 mRNA (PMID 20938992)
- [Methionine deficiency co-treated with Choline deficiency co-treated with Folic Acid deficiency] results in increased expression of BRCA1 mRNA (PMID 20938992)
- [Methionine deficiency co-treated with Choline deficiency co-treated with Folic Acid deficiency] results in decreased methylation of BRCA2 gene (PMID 20938992)
- [Methionine deficiency co-treated with Choline deficiency co-treated with Folic Acid deficiency] results in decreased methylation of BRD3 gene (PMID 20938992)
- [Methionine deficiency co-treated with Choline deficiency co-treated with Folic Acid deficiency] results in decreased methylation of BRD7 gene (PMID 20938992)
- [Methionine deficiency co-treated with Choline deficiency co-treated with Folic Acid deficiency] results in increased methylation of BRMS1 gene (PMID 20938992)
- [Methionine deficiency co-treated with Choline deficiency co-treated with Folic Acid deficiency] results in increased methylation of BRSK2 gene (PMID 20938992)
- [Methionine deficiency co-treated with Choline deficiency co-treated with Folic Acid deficiency] results in increased expression of BSPRY mRNA (PMID 20938992)
- [Methionine deficiency co-treated with Choline deficiency co-treated with Folic Acid deficiency] results in increased methylation of BTG2 gene (PMID 20938992)
- [Methionine deficiency co-treated with Choline deficiency co-treated with Folic Acid deficiency] results in increased expression of BTG3 mRNA (PMID 20938992)
- [Methionine deficiency co-treated with Choline deficiency co-treated with Folic Acid deficiency] results in increased expression of BTK mRNA (PMID 20938992)
- [Methionine deficiency co-treated with Choline deficiency co-treated with Folic Acid deficiency] results in increased methylation of BTN1A1 gene (PMID 20938992)
- [Methionine deficiency co-treated with Choline deficiency co-treated with Folic Acid deficiency] results in increased expression of BUB1 mRNA (PMID 20938992)
- [Methionine deficiency co-treated with Choline deficiency co-treated with Folic Acid deficiency] results in increased expression of BUB1B mRNA (PMID 20938992)
- [Methionine deficiency co-treated with Choline deficiency co-treated with Folic Acid deficiency] results in decreased methylation of BZW1 gene (PMID 20938992)
- [Methionine deficiency co-treated with Choline deficiency co-treated with Folic Acid deficiency] results in increased expression of BZW2 mRNA (PMID 20938992)
- [Dietary Fats co-treated with Choline deficiency] results in increased expression of C1QB mRNA (PMID 29246445)
- [Methionine deficiency co-treated with Choline deficiency co-treated with Folic Acid deficiency] results in increased expression of C1QB mRNA (PMID 20938992)
- PANX1 gene mutant form inhibits the reaction [[Dietary Fats co-treated with Choline deficiency] results in increased expression of C1QB mRNA] (PMID 29246445)
- [Methionine deficiency co-treated with Choline deficiency co-treated with Folic Acid deficiency] results in increased expression of C1QTNF4 mRNA (PMID 20938992)
- [Methionine deficiency co-treated with Choline deficiency co-treated with Folic Acid deficiency] results in increased expression of C1QTNF6 mRNA (PMID 20938992)
- [Methionine deficiency co-treated with Choline deficiency co-treated with Folic Acid deficiency] results in increased expression of C1QTNF7 mRNA (PMID 20938992)
- [Methionine deficiency co-treated with Choline deficiency co-treated with Folic Acid deficiency] results in decreased expression of C1R mRNA (PMID 20938992)
- [Methionine deficiency co-treated with Choline deficiency co-treated with Folic Acid deficiency] results in decreased expression of C1S mRNA (PMID 20938992)
- [Dietary Fats co-treated with Choline deficiency] results in increased expression of C3AR1 mRNA (PMID 29246445)
- [Methionine deficiency co-treated with Choline deficiency co-treated with Folic Acid deficiency] results in increased expression of C3AR1 mRNA (PMID 20938992)
- PANX1 gene mutant form inhibits the reaction [[Dietary Fats co-treated with Choline deficiency] results in increased expression of C3AR1 mRNA] (PMID 29246445)
- [Methionine deficiency co-treated with Choline deficiency co-treated with Folic Acid deficiency] results in decreased expression of C4B mRNA (PMID 20938992)
- [Methionine deficiency co-treated with Choline deficiency co-treated with Folic Acid deficiency] results in increased methylation of CABIN1 gene (PMID 20938992)
- [Methionine deficiency co-treated with Choline deficiency co-treated with Folic Acid deficiency] results in decreased expression of CABLES2 mRNA (PMID 20938992)
- [Methionine deficiency co-treated with Choline deficiency co-treated with Folic Acid deficiency] results in decreased methylation of CACNA1A gene (PMID 20938992)
- [Methionine deficiency co-treated with Choline deficiency co-treated with Folic Acid deficiency] results in decreased methylation of CACNA1B gene (PMID 20938992)
- [Methionine deficiency co-treated with Choline deficiency co-treated with Folic Acid deficiency] results in increased methylation of CACNA1G gene (PMID 20938992)
- [Methionine deficiency co-treated with Choline deficiency co-treated with Folic Acid deficiency] results in increased expression of CACNA2D1 mRNA (PMID 20938992)
- [Methionine deficiency co-treated with Choline deficiency co-treated with Folic Acid deficiency] results in decreased methylation of CACNB2 gene (PMID 20938992)
- [Methionine deficiency co-treated with Choline deficiency co-treated with Folic Acid deficiency] results in increased expression of CACNB3 mRNA (PMID 20938992)
- [Methionine deficiency co-treated with Choline deficiency co-treated with Folic Acid deficiency] results in increased methylation of CADPS gene (PMID 20938992)
- [Methionine deficiency co-treated with Choline deficiency co-treated with Folic Acid deficiency] results in decreased methylation of CADPS2 gene (PMID 20938992)
- [Methionine deficiency co-treated with Choline deficiency co-treated with Folic Acid deficiency] results in increased expression of CALML4 mRNA (PMID 20938992)
